Pathway figure: Metabolic processes associated with proteins that are up-regulated upon Fe deficiency
Paper: iTRAQ Protein Profile Analysis of Arabidopsis Roots Reveals New Aspects Critical for Iron Homeostasis. Ping Lan, et al. Plant Physiol. 2011 Feb;155(2):821-834. PMC3032469, F5

Caption: Metabolic processes associated with proteins that are up-regulated upon Fe deficiency. The Met salvage cycle regenerates Met and SAM in several steps. SAM is synthesized by MAT from Met. SAM is then converted to methylthioadenosine (MTA) and aminocyclopropane-1-carboxylate (ACC), a precursor of ethylene. SAM is also a precursor for the biosynthesis of NA by NAS. Phe ammonia-lyase (PAL) and 4-coumarate:CoA ligases (4CL) catalyze the initiation step and the last step of the general phenylpropanoid pathway, respectively, which ultimately lead to the formation of lignin or scopoletin. During the formation of feruloyl-CoA from caffeoyl-CoA, SAM is converted to S-adenosyl-l-homo-Cys (SAH). ARD, Acireductone dioxygenase; CCoAOMT, caffeoyl-CoA O-methyltransferase; KMTB, 2-keto-4-methylthiobutyrate; MTR-P, methylthioribose phosphate. Proteins with increased abundance upon Fe deficiency are framed in boxes. [See online article for color version of this figure.]
